BioModels MODEL1006230049: Vinnakota2006_MuscleGlycogenolysis_ModelC (part 2 of 2)

Publication: PMID 16617075

This a model from the article:
Dynamics of muscle glycogenolysis modeled with pH time course computation and pH-dependent reaction equilibria and enzyme kinetics.
Vinnakota K, Kemp ML, Kushmerick MJ. Biophys J 2006 Aug 15;91(4):1264-87 16617075 ,
Abstract:
Cellular metabolites are moieties defined by their specific binding constants to H+, Mg2+, and K+ or anions without ligands. As a consequence, every biochemical reaction in the cytoplasm has an associated proton stoichiometry that is generally noninteger- and pH-dependent. Therefore, with metabolic flux, pH is altered in a medium with finite buffer capacity. Apparent equilibrium constants and maximum enzyme velocities, which are functions of pH, are also altered. We augmented an earlier mathematical model of skeletal muscle glycogenolysis with pH-dependent enzyme kinetics and reaction equilibria to compute the time course of pH changes. Analysis shows that kinetics and final equilibrium states of the closed system are highly constrained by the pH-dependent parameters. This kinetic model of glycogenolysis, coupled to creatine kinase and adenylate kinase, simulated published experiments made with a cell-free enzyme mixture to reconstitute the network and to synthesize PCr and lactate in vitro. Using the enzyme kinetic and thermodynamic data in the literature, the simulations required minimal adjustments of parameters to describe the data. These results show that incorporation of appropriate physical chemistry of the reactions with accurate kinetic modeling gives a reasonable simulation of experimental data and is necessary for a physically correct representation of the metabolic network. The approach is general for modeling metabolic networks beyond the specific pathway and conditions presented here.
This model was taken from the CellML repository and automatically converted to SBML.
The original model was: Vinnakota K, Kemp ML, Kushmerick MJ. (2006) - version=1.0
The original CellML model was created by:
Geoffrey Nunns
The University of Auckland

- dmgLACdmg = (P_LAC * 10^pKamg_LAC / c0 - Mg / c0 * 10^(2 * pKamg_LAC) / c0) / P_LAC^2
- dmgLACdpH = Mg / c0 * 10^(-pH_cy + pKa1_LAC + pKamg_LAC) * ln(10) / P_LAC^2
- NH_ULAC = 5
- deltaGof_ULAC = -516.72
- deltaGpof_ULAC = deltaGof_ULAC + NH_ULAC * ln(10) * R * T * pH_cy - IcorrdeltaGpof * (1 - NH_ULAC)
- dNH_GLY = -10
- deltaGpo_GLY = 655.7 + dNH_GLY * ln(10) * R * T * pH_cy
- NH_NAD = 26
- deltaGof_NAD = 0
- deltaGpof_NAD = deltaGof_NAD + NH_NAD * ln(10) * R * T * pH_cy - IcorrdeltaGpof * (1 - NH_NAD)
- NH_NADH = 27
- deltaGof_NADH = 22.65
- deltaGpof_NADH = deltaGof_NADH + NH_NADH * ln(10) * R * T * pH_cy - IcorrdeltaGpof * (4 - NH_NADH)
- NH_H2O = 2
- deltaGof_H2O = -237.19
- deltaGpof_H2O = deltaGof_H2O + NH_H2O * ln(10) * R * T * pH_cy - IcorrdeltaGpof * (0 - NH_H2O)
- NH_H = 1
- deltaGof_H = 0
- deltaGpof_H = deltaGof_H + NH_H * ln(10) * R * T * pH_cy
- deltaH_CK = Navg_ATP + Navg_CR - Navg_PCR - Navg_ADP + NH_ATP4 + NH_HCR - NH_HPCR - NH_ADP3
- Kref_CK = 2.58
- deltaHo_CKo = -17.55
- deltaH1_CK = deltaHo_CKo + Icorr * (2^2 + 3^2 + 1^2 - 4^2 - 0^2)
- Kref_CKI = exp(ln(Kref_CK) + alphadebye * sqrt(I) * (2^2 + 3^2 + 1^2 - 4^2 - 0^2) / (1 + B * sqrt(I)))
- Kref_CKT = 10^(log10(Kref_CKI) - TcorrpKa * deltaH1_CK)
- deltaGpo_CK = (-R) * T * ln(Kref_CKT)
- Kapp_CK = exp((-deltaGpo_CK) / (R * T)) * 10^(-pH_cy) * P_ATP * P_CR / (P_PCR * P_ADP)
- deltaH_ADK = 2 * Navg_ADP - Navg_ATP - Navg_AMP + 2 * NH_ADP3 - NH_ATP4 - NH_AMP2
- deltaGpo_ADK = 2 * deltaGpof_ADP3 - deltaGpof_ATP4 - deltaGpof_AMP2
- Kapp_ADK = exp((-deltaGpo_ADK) / (R * T)) * P_ADP^2 / (P_ATP * P_AMP)
- deltaH_GP = Navg_G1P - Navg_Pi + 1 - NH_HPi2
- deltaGpo_GP = deltaGpo_GLY + deltaGpof_UG1P - deltaGpof_HPi2
- Kapp_GP = exp((-deltaGpo_GP) / (R * T)) * P_G1P / P_Pi
- deltaH_PGLM = Navg_G6P - Navg_G1P + NH_UG6P - NH_UG1P
- deltaGpo_PGLM = deltaGpof_UG6P - deltaGpof_UG1P
- Kapp_PGLM = exp((-deltaGpo_PGLM) / (R * T)) * P_G6P / P_G1P
- deltaH_PGI = Navg_F6P - Navg_G6P + NH_UF6P - NH_UG6P
- deltaGpo_PGI = deltaGpof_UF6P - deltaGpof_UG6P
- Kapp_PGI = exp((-deltaGpo_PGI) / (R * T)) * P_F6P / P_G6P
- deltaH_PFK = Navg_ADP + Navg_FDP - Navg_F6P - Navg_ATP + NH_ADP3 + NH_UFDP - NH_UF6P - NH_ATP4
- deltaGpo_PFK = deltaGpof_UFDP + deltaGpof_ADP3 + deltaGpof_H - deltaGpof_UF6P - deltaGpof_ATP4
- Kapp_PFK = exp((-deltaGpo_PFK) / (R * T)) * P_FDP * P_ADP / (P_F6P * P_ATP * 10^(-pH_cy))
- deltaH_ALD = Navg_DHAP + Navg_GAP - Navg_FDP + NH_UDHAP + NH_UGAP - NH_UFDP
- deltaGpo_ALD = deltaGpof_UDHAP + deltaGpof_UGAP - deltaGpof_UFDP
- Kapp_ALD = 1 * exp((-deltaGpo_ALD) / (R * T)) * P_GAP * P_FDP / P_DHAP
- deltaH_TPI = Navg_DHAP - Navg_GAP + NH_UDHAP - NH_UGAP
- deltaGpo_TPI = deltaGpof_UDHAP - deltaGpof_UGAP
- Kapp_TPI = exp((-deltaGpo_TPI) / (R * T)) * P_DHAP / P_GAP
- deltaH_GAPDH = Navg_13DPG - Navg_GAP - Navg_Pi + NH_U13DPG + NH_NADH - NH_UGAP - NH_HPi2 - NH_NAD
- deltaGpo_GAPDH = deltaGpof_U13DPG + deltaGpof_NADH + deltaGpof_H - deltaGpof_HPi2 - deltaGpof_UGAP - deltaGpof_NAD
- Kapp_GAPDH = exp((-deltaGpo_GAPDH) / (R * T)) * P_13DPG / (P_Pi * P_GAP * 10^(-pH_cy) * 1)
- deltaH_G3PDH = Navg_DHAP - Navg_G3P + NH_UDHAP + NH_NADH - NH_NAD - NH_UG3P
- deltaGpo_G3PDH = deltaGpof_H + deltaGpof_NADH + deltaGpof_UDHAP - deltaGpof_NAD - deltaGpof_UG3P
- Kapp_G3PDH = exp((-deltaGpo_G3PDH) / (R * T)) * P_DHAP / (P_G3P * 10^(-pH_cy))
- deltaH_PGK = Navg_3PG + Navg_ATP - Navg_13DPG - Navg_ADP + NH_U3PG + NH_ATP4 - NH_U13DPG - NH_ADP3
- deltaGpo_PGK = deltaGpof_ATP4 + deltaGpof_U3PG - deltaGpof_U13DPG - deltaGpof_ADP3
- Kapp_PGK = exp((-deltaGpo_PGK) / (R * T)) * P_ATP * P_3PG / (P_13DPG * P_ADP)
- deltaH_PGM = Navg_2PG - Navg_3PG + NH_U2PG - NH_U3PG
- deltaGpo_PGM = deltaGpof_U2PG - deltaGpof_U3PG
- Kapp_PGM = exp((-deltaGpo_PGM) / (R * T)) * P_2PG / P_3PG
- deltaH_ENOL = Navg_PEP - Navg_2PG + NH_H2O + NH_UPEP - NH_U2PG
- deltaGpo_ENOL = deltaGpof_H2O + deltaGpof_UPEP - deltaGpof_U2PG
- Kapp_ENOL = exp((-deltaGpo_ENOL) / (R * T)) * P_PEP / P_2PG
- deltaH_PK = Navg_PYR + Navg_ATP - Navg_PEP - Navg_ADP + NH_UPYR + NH_ATP4 - NH_UPEP - NH_ADP3
- deltaGpo_PK = deltaGpof_UPYR + deltaGpof_ATP4 - deltaGpof_H - deltaGpof_UPEP - deltaGpof_ADP3
- Kapp_PK = exp((-deltaGpo_PK) / (R * T)) * P_PYR * P_ATP * 10^(-pH_cy) / (P_PEP * P_ADP)
- deltaH_LDH = Navg_LAC - Navg_PYR + NH_ULAC + NH_NAD - NH_UPYR - NH_NADH
- deltaGpo_LDH = deltaGpof_ULAC + deltaGpof_NAD - deltaGpof_UPYR - deltaGpof_NADH - deltaGpof_H
- Kapp_LDH = exp((-deltaGpo_LDH) / (R * T)) * P_LAC * 10^(-pH_cy) / P_PYR
- deltaH_ATPase = Navg_ADP + Navg_Pi - Navg_ATP + NH_ADP3 + NH_HPi2 - NH_ATP4 - NH_H2O
- deltaGpo_ATPase = deltaGpof_ADP3 + deltaGpof_HPi2 + deltaGpof_H - deltaGpof_H2O - deltaGpof_ATP4
- Kapp_ATPase = exp((-deltaGpo_ATPase) / (R * T)) * P_ADP * P_Pi / (P_ATP * 10^(-pH_cy))
- Vfgly = Par_1
- expno = Par_100
- fracA = {Par_2 if expno != 45; 0.001 if time < 40; 0.004 if time >= 40 and time < 80; 0.01 if time >= 80 and time < 100; 0.04 if time >= 100}
- KgpA_glyf = Par_3
- KgpA_pi = Par_4
- KgpA_igly = Par_5
- KgpA_ipi = Par_6
- KgpA_glyb = Par_7
- KgpA_g1p = Par_8
- KgpA_ig1p = Par_9
- Dglya = 1 + Gly / KgpA_glyf + Pi / KgpA_pi + Gly * Pi / (KgpA_glyf * KgpA_ipi) + Gly / KgpA_glyb + G1P / KgpA_g1p + Gly * G1P / (KgpA_ig1p * KgpA_glyb)
- pa = 1.404 / (1 + 10^(5.94 - pH_cy) + 10^(pH_cy - 7.29))
- VbglyA = pa * Vfgly * KgpA_glyb * KgpA_ig1p / (KgpA_igly * KgpA_pi * Kapp_GP)
- glyAF = pa * Vfgly * Pi / (KgpA_igly * KgpA_pi) / Dglya
- glyAR = VbglyA * Gly / (KgpA_glyb * KgpA_ig1p) / Dglya
- flux_GPa = fracA * (Gly * glyAF - G1P * glyAR)
- fracB = 1 - fracA
- KgpB_pi = Par_10
- KgpB_ipi = Par_11
- KgpB_iglyf = Par_12
- KgpB_g1p = Par_13
- KgpB_ig1p = Par_14
- KgpB_iglyb = Par_15
- Kgp_amp = Par_16
- interactioncoeff = Par_17
- nH = Par_18
- M = (AMP / Kgp_amp)^nH / interactioncoeff / (1 + (AMP / Kgp_amp)^nH / interactioncoeff)
- Dglyb = 1 + Gly / KgpB_iglyf + Pi / KgpB_ipi + Gly / KgpB_iglyb + G1P / KgpB_ig1p + Gly * Pi / (KgpB_iglyf * KgpB_pi) + Gly * G1P / (KgpB_g1p * KgpB_iglyb)
- pb = 1.75 / (1 + 10^(6.12 - pH_cy) + 10^(pH_cy - 7.03))
- VbglyB = pb * Vfgly * KgpB_g1p * KgpB_iglyb / (KgpB_iglyf * KgpB_pi * Kapp_GP)
- glyBF = pb * M * Vfgly * Pi / (KgpB_iglyf * KgpB_pi) / Dglyb
- glyBR = M * VbglyB * Gly / (KgpB_g1p * KgpB_iglyb) / Dglyb
- flux_GPb = fracB * (Gly * glyBF - G1P * glyBR)
- Vffpglm = Par_19
- Kpglm_g1p = Par_20
- Kpglm_g6p = Par_21
- Vfpglm = Vffpglm * 1.329 / (1 + 10^(-pH_cy + 6.64) + 10^(pH_cy - 8.36))
- Vbpglm = Vfpglm * Kpglm_g6p / (Kpglm_g1p * Kapp_PGLM)
- v_PGLM = (Vfpglm * G1P / Kpglm_g1p - Vbpglm * G6P / Kpglm_g6p) / (1 + G1P / Kpglm_g1p + G6P / Kpglm_g6p)
- Vbbpgi = Par_22
- Kpgi_g6p = Par_23
- Kpgi_f6p = Par_24
- Vbpgi = Vbbpgi / (1 + 10^(-pH_cy + 6.94) + 10^(pH_cy - 9.35))
- Vfpgi = Vbpgi * Kpgi_g6p / Kpgi_f6p * Kapp_PGI
- v_PGI = (Vfpgi * G6P / Kpgi_g6p - Vbpgi * F6P / Kpgi_f6p) / (1 + F6P / Kpgi_f6p + G6P / Kpgi_g6p)
- Vffpfk = Par_25
- Kpfk_f6p = Par_26
- Kpfk_f6pT = Par_27
- Kpfk_atp = Par_28
- Kpfk_atpT = Par_29
- Kpfk_fbp = Par_30
- Kpfk_fbpT = Par_31
- Kpfk_adp = Par_32
- Kpfk_adpT = Par_33
- Kpfki = Par_34
- Kmpfk = Par_35
- d = Par_36
- e_ = Par_37
- Lo = Par_38
- Vfpfk = Vffpfk / (1 + (pH_cy / 6.8)^(-30))
- Vbpfk = Vfpfk * Kpfk_fbp * Kpfk_adp / (Kpfk_f6p * Kpfk_atp * Kapp_PFK)
- L = Lo * ((1 + ATP / Kpfki) / (1 + d * ATP / Kpfki) * (1 + e_ * AMP / Kmpfk) / (1 + AMP / Kmpfk))^4
- alpha = Kpfk_f6p * Kpfk_atp / (Kpfk_f6pT * Kpfk_atpT)
- Delta = (1 + F6P / Kpfk_f6p) * (1 + ATP / Kpfk_atp) + FBP / Kpfk_fbp + ADP / Kpfk_adp * (1 + FBP / Kpfk_fbp)
- Deltap = (1 + F6P / Kpfk_f6pT) * (1 + ATP / Kpfk_atpT) + FBP / Kpfk_fbpT + ADP / Kpfk_adpT * (1 + FBP / Kpfk_fbpT)
- v_PFK = (Vfpfk * F6P * ATP / (Kpfk_f6p * Kpfk_atp) / Delta - Vbpfk * ADP * FBP / (Kpfk_adp * Kpfk_fbp) / Delta) * (1 + alpha * L * (Deltap / Delta)^3) / (1 + L * (Deltap / Delta)^4)
- Vffald = Par_39
- Kald_fbp = Par_40
- Kald_dhap = Par_41
- Kald_gap = Par_42
- Vfald = Vffald * 1.013 / (1 + 10^(-pH_cy + 5.32) + 10^(pH_cy - 9.15))
- Vbald = Vfald * Kald_gap * Kald_dhap / (Kald_fbp * Kapp_ALD)
- v_ALD = (Vfald * FBP / Kald_fbp - Vbald * GAP * DHAP / (Kald_gap * Kald_dhap)) / (1 + FBP / Kald_fbp + GAP / Kald_gap + DHAP / Kald_dhap)
- Vfftpi = Par_43
- Ktpi_gap = Par_44
- Ktpi_dhap = Par_45
- Vftpi = Vfftpi
- Vbtpi = Vftpi * Ktpi_dhap / (Ktpi_gap * Kapp_TPI)
- v_TPI = (Vftpi * GAP / Ktpi_gap - Vbtpi * DHAP / Ktpi_dhap) / (1 + GAP / Ktpi_gap + DHAP / Ktpi_dhap)
- Vbbg3pdh = Par_46
- Kg3pdh_g3p = Par_47
- Kg3pdh_nad = Par_48
- Kg3pdh_dhap = Par_49
- Kg3pdh_nadh = Par_50
- Dg3pdh = (1 + G3P / Kg3pdh_g3p + NADH / Kg3pdh_nadh) * (1 + DHAP / Kg3pdh_dhap + NAD / Kg3pdh_nadh)
- Vbg3pdh = Vbbg3pdh
- Vfg3pdh = Vbg3pdh * Kg3pdh_g3p * Kg3pdh_nad * Kapp_G3PDH / (Kg3pdh_dhap * Kg3pdh_nadh)
- v_G3PDH = (Vfg3pdh * G3P * NAD / (Kg3pdh_g3p * Kg3pdh_nad) - Vbg3pdh * DHAP * NADH / (Kg3pdh_dhap * Kg3pdh_nadh)) / Dg3pdh
- Vffgad = Par_51
- Kgapdh_gap = Par_52
- Kgapdh_nad = Par_53
- Kgapdh_pi = Par_54
- Kgapdh_bpg = Par_55
- Kgapdh_nadh = Par_56
- Dgap = 1 + Pi / Kgapdh_pi + GAP / Kgapdh_gap + NAD / Kgapdh_nad + GAP * NAD / (Kgapdh_gap * Kgapdh_nad) + GAP * NAD * Pi / (Kgapdh_gap * Kgapdh_nad * Kgapdh_pi) + BPG / Kgapdh_bpg + NADH / Kgapdh_nadh + BPG * NADH / (Kgapdh_nadh * Kgapdh_bpg)
- Vfgad = Vffgad * 0.0007 * exp(pH_cy * 0.8979)
- Vbgad = Vfgad * Kgapdh_bpg * Kgapdh_nadh / (Kgapdh_gap * Kgapdh_pi * Kgapdh_nad * Kapp_GAPDH)
- v_GAPDH = (Vfgad * GAP * NAD * Pi / (Kgapdh_nad * Kgapdh_gap * Kgapdh_pi) - Vbgad * BPG * NADH / (Kgapdh_bpg * Kgapdh_nadh)) / Dgap
- Vbbpgk = Par_57
- Kpgk_bpg = Par_58
- Kpgk_adp = Par_59
- Kpgk_3pg = Par_60
- Kpgk_atp = Par_61
- Vbpgk = Vbbpgk
- Vfpgk = Vbpgk * Kpgk_bpg * Kpgk_adp / (Kpgk_3pg * Kpgk_atp) * Kapp_PGK
- D_PGK = 1 + ADP / Kpgk_adp + BPG / Kpgk_bpg + BPG * ADP / (Kpgk_bpg * Kpgk_adp) + P3G / Kpgk_3pg + ATP / Kpgk_atp + P3G * ATP / (Kpgk_3pg * Kpgk_atp)
- v_PGK = (Vfpgk * BPG * ADP / (Kpgk_adp * Kpgk_bpg) - Vbpgk * ATP * P3G / (Kpgk_atp * Kpgk_3pg)) / D_PGK
- Vffpgm = Par_62
- Kpgm_3pg = Par_63
- Kpgm_2pg = Par_64
- Vfpgm = Vffpgm * 0.989 / (1 + 10^(-pH_cy + 5.62) + 10^(pH_cy - 8.74))
- Vbpgm = Vfpgm * Kpgm_2pg / (Kpgm_3pg * Kapp_PGM)
- v_PGM = (Vfpgm * P3G / Kpgm_3pg - Vbpgm * P2G / Kpgm_2pg) / (1 + P3G / Kpgm_3pg + P2G / Kpgm_2pg)
- Vffen = Par_65
- Ken_2pg = Par_66
- Ken_pep = Par_67
- Vfen = Vffen
- Vben = Vfen * Ken_pep / (Ken_2pg * Kapp_ENOL)
- v_ENOL = (Vfen * P2G / Ken_2pg - Vben * PEP / Ken_pep) / (1 + PEP / Ken_pep + P2G / Ken_2pg)
- Vffpk = Par_68
- Kpk_pep = Par_69
- Kpk_adp = Par_70
- Kpk_pyr = Par_71
- Kpk_atp = Par_72
- Vfpk = Vffpk * 1.05 / (1 + 10^(-pH_cy + 5.58) + 10^(pH_cy - 8.79))
- Vbpk = Vfpk * Kpk_pyr * Kpk_atp / (Kpk_pep * Kpk_adp * Kapp_PK)
- v_PK = (Vfpk * PEP * ADP / (Kpk_pep * Kpk_adp) - Vbpk * PYR * ATP / (Kpk_pyr * Kpk_atp)) / (1 + PEP / Kpk_pep + ADP / Kpk_adp + PEP * ADP / (Kpk_pep * Kpk_adp) + ATP / Kpk_atp + PYR / Kpk_pyr + PYR * ATP / (Kpk_pyr * Kpk_atp))
- Vffldh = Par_73
- Kldh_pyr = Par_74
- Kldh_nadh = Par_75
- Kldh_lac = Par_76
- Kldh_nad = Par_77
- Vfldh = Vffldh * ((-0.1134) * pH_cy + 1.6069)
- Vbldh = Vfldh * Kldh_lac * Kldh_nad / (Kldh_pyr * Kldh_nadh * Kapp_LDH)
- v_LDH = (Vfldh * PYR * NADH / (Kldh_pyr * Kldh_nadh) - Vbldh * LAC * NAD / (Kldh_lac * Kldh_nad)) / (1 + PYR / Kldh_pyr + NADH / Kldh_nadh + PYR * NADH / (Kldh_pyr * Kldh_nadh) + LAC / Kldh_lac + NAD / Kldh_nad + LAC * NAD / (Kldh_lac * Kldh_nad))
- VmaxATPase = {Par_88 if expno != 5 and expno != 45; Par_88 if expno != 5 and expno = 45 and time >= 110; Par_88 if expno = 5 and time > 30; otherwise 0}
- Katp_ATPase = Par_89
- ATPase = VmaxATPase * ATP / (Katp_ATPase + ATP)
- VforCK = Par_78
- Kck_pcr = Par_79
- Kck_iatp = Par_80
- Kck_iadp = Par_81
- Kck_ipcr = Par_82
- Kck_cr = Par_83
- VrevCK = VforCK / Kapp_CK * Kck_iatp * Kck_cr / (Kck_iadp * Kck_pcr)
- CK = (VrevCK * ATP * Cr / (Kck_iatp * Kck_cr) - VforCK * ADP * PCr / (Kck_iadp * Kck_pcr)) / (1 + ADP / Kck_iadp + PCr / Kck_ipcr + PCr * ADP / (Kck_iadp * Kck_pcr) + ATP / Kck_iatp + Cr * ATP / (Kck_cr * Kck_iatp))
- Vfadk = Par_84
- Kadk_amp = Par_85
- Kadk_atp = Par_86
- Kadk_adp = Par_87
- Vbadk = Vfadk * Kadk_adp^2 / (Kadk_amp * Kadk_atp * Kapp_ADK)
- ADK = (Vfadk * ATP * AMP / (Kadk_atp * Kadk_amp) - Vbadk * (ADP / Kadk_adp)^2) / (1 + ATP / Kadk_atp + AMP / Kadk_amp + ATP * AMP / (Kadk_atp * Kadk_amp) + 2 * ADP / Kadk_adp + ADP^2 / Kadk_adp^2)
- carnosine = Par_92
- tris = Par_91
- acetate = Par_93
- bufcapfixed = ln(10) * carnosine * 10^(-pH_cy - 6.87) / (10^(-pH_cy) + 10^(-6.87))^2 + ln(10) * tris * 10^(-pH_cy - 8.3) / (10^(-pH_cy) + 10^(-8.3))^2 + ln(10) * acetate * 10^(-pH_cy - 4.8) / (10^(-pH_cy) + 10^(-4.8))^2
- bufcapmetab = ln(10) * 10^(-pH_cy) * c0 * (1 + dNavgPidH * Pi + dNavgATPdH * ATP + dNavgADPdH * ADP + dNavgAMPdH * AMP + dNavgPCRdH * PCr + dNavgCRdH * Cr + dNavgG1PdH * G1P + dNavgG6PdH * G6P + dNavgF6PdH * F6P + dNavgFDPdH * FBP + dNavgGAPdH * GAP + dNavgDHAPdH * DHAP + dNavgG3PdH * G3P + dNavg13DPGdH * BPG + dNavg3PGdH * P3G + dNavg2PGdH * P2G + dNavgPEPdH * PEP + dNavgPYRdH * PYR + dNavgLACdH * LAC)
- protons_consumed = deltaH_CK * (-CK) + deltaH_ADK * ADK + deltaH_PGLM * v_PGLM + deltaH_GP * (flux_GPa + flux_GPb) + deltaH_PGI * v_PGI + deltaH_PFK * v_PFK + deltaH_ALD * v_ALD + deltaH_TPI * v_TPI + deltaH_GAPDH * v_GAPDH + deltaH_PGK * v_PGK + deltaH_PGM * v_PGM + deltaH_ENOL * v_ENOL + deltaH_PK * v_PK + deltaH_LDH * v_LDH + deltaH_G3PDH * v_G3PDH
- CKprtflux = deltaH_CK * (-CK)
- glycprtflux = deltaH_PGLM * v_PGLM + deltaH_GP * (flux_GPa + flux_GPb) + deltaH_PGI * v_PGI + deltaH_PFK * v_PFK + deltaH_ALD * v_ALD + deltaH_TPI * v_TPI + deltaH_GAPDH * v_GAPDH + deltaH_PGK * v_PGK + deltaH_PGM * v_PGM + deltaH_ENOL * v_ENOL + deltaH_PK * v_PK + deltaH_LDH * v_LDH + deltaH_G3PDH * v_G3PDH
- pHODEterm1 = protons_consumed / (bufcapfixed + bufcapmetab)
- pHODEterm2 = (dNavgPidmg * Pi + dNavgATPdmg * ATP + dNavgADPdmg * ADP + dNavgAMPdmg * AMP + dNavgPCRdmg * PCr + dNavgCRdmg * Cr + dNavgG1Pdmg * G1P + dNavgG6Pdmg * G6P + dNavgF6Pdmg * F6P + dNavgFDPdmg * FBP + dNavgGAPdmg * GAP + dNavgDHAPdmg * DHAP + dNavgG3Pdmg * G3P + dNavg13DPGdmg * BPG + dNavg3PGdmg * P3G + dNavg2PGdmg * P2G + dNavgPEPdmg * PEP + dNavgPYRdmg * PYR + dNavgLACdmg * LAC) / (bufcapfixed + bufcapmetab)
- denom_mgODE = -1 - (dmgATP2dmg * ATP + dmgADPdmg * ADP + dmgAMPdmg * AMP + dmgPidmg * Pi + dmgPCRdmg * PCr + dmgG1Pdmg * G1P + dmgFDPdmg * FBP + dmgG3Pdmg * G3P + dmgDHAPdmg * DHAP + dmgPEPdmg * PEP + dmg2PGdmg * P2G + dmgLACdmg * LAC)
- RHSterm1_mgODE = (dmgATP2dpH * ATP + dmgADPdpH * ADP + dmgAMPdpH * AMP + dmgPidpH * Pi + dmgPCRdpH * PCr + dmgG1PdpH * G1P + dmgFDPdpH * FBP + dmgG3PdpH * G3P + dmgDHAPdpH * DHAP + dmgPEPdpH * PEP + dmg2PGdpH * P2G + dmgLACdpH * LAC) / denom_mgODE
- denomMgpHODE = 1 - RHSterm1_mgODE * pHODEterm2
- dPCrdt = CK
- dCrdt = -CK
- dNADdt = -v_GAPDH - v_G3PDH + v_LDH
- dNADHdt = v_GAPDH + v_G3PDH - v_LDH
- dATPdt = -CK - ADK - v_PFK + v_PGK + v_PK - ATPase
- dADPdt = CK + 2 * ADK + v_PFK - v_PGK - v_PK + ATPase
- dAMPdt = -ADK
- dPidt = -(flux_GPa + flux_GPb) - v_GAPDH + ATPase
- dGlydt = -(flux_GPa + flux_GPb)
- dG1Pdt = flux_GPa + flux_GPb - v_PGLM
- dG6Pdt = v_PGLM - v_PGI
- dF6Pdt = v_PGI - v_PFK
- dFBPdt = v_PFK - v_ALD
- dDHAPdt = v_ALD + v_TPI + v_G3PDH
- dG3Pdt = -v_G3PDH
- dGAPdt = v_ALD - v_TPI - v_GAPDH
- dBGPdt = v_GAPDH - v_PGK
- dP3Gdt = v_PGK - v_PGM
- dP2Gdt = v_PGM - v_ENOL
- dPEPdt = v_ENOL - v_PK
- dPYRdt = v_PK - v_LDH
- dLACdt = v_LDH
- RHSterm2_mgODE = (mgATP2 * dATPdt + mgADP * dADPdt + mgAMP * dAMPdt + mgPi * dPidt + mgPCR * dPCrdt + mgG1P * dG1Pdt + mgFDP * dFBPdt + mgG3P * dG3Pdt + mgDHAP * dDHAPdt + mgPEP * dPEPdt + mg2PG * dP2Gdt + mgLAC * dLACdt) / denom_mgODE
- fixmg = 1
- fixpH = Par_99

Parameters
R = 0.008314; T1 = 298.15; PCr = 1e-09; Cr = 0.03; NAD = 0.0005; NADH = 1e-09; ATP = 0.005; ADP = 1e-09; AMP = 1e-09; Pi = 0.035; Gly = 0.04; G1P = 1e-09
G6P = 1e-09; F6P = 1e-09; FBP = 1e-09; DHAP = 1e-09; G3P = 1e-09; GAP = 1e-09; BPG = 1e-09; P3G = 1e-09; P2G = 1e-09; PEP = 1e-09; PYR = 1e-09; LAC = 1e-09
Mg = 0.000491345; pH_calc = 7.3; protonload = 0